Olfr943 (MGI:MGI:3030777)
GO-CAM causal activity model. Organism: Mus musculus.

Annotated activities:
- Or8g26 acts causally upstream of or within G protein-coupled receptor signaling pathway [sequence alignment: PMID 14611657]
- Or8g26 acts causally upstream of or within sensory perception of smell [sequence alignment: PMID 14611657]
- Or8g26 has olfactory receptor activity [sequence alignment: PMID 14611657]
Other statements:
- Or8g26 (located in membrane) [sequence alignment: PMID 14611657]